Target: transthyretin
Class: protein
Family: Transthyretin
Genes: human TTR; mouse Ttr; rat Ttr

Ligands:
1. Approved drug: acoramidis (binding; pKd 8.3; human; PMID 23716704)
2. Approved drug: tafamidis (binding; pKd 8.7; human; PMID 22645360)
3. apigenin (binding; pKd 6.6; human; PMID 26214366)